One subsystem of Oliveira2022 - GSM Model of the Xylella fastidiosa’s_iMS508 (BioModels MODEL2205020002), a genome-scale metabolic model of Xylella fastidiosa: 4 reactions and 4 genes.

1. dTTP+D-Glucose1-phosphate<=>Diphosphate+dTDP-glucose, EC 2.7.7.24
   dTTP + D-Glucose 1-phosphate <=> Diphosphate + dTDP-glucose  (cytoplasmic)
   Genes: B9J09_RS01150

2. dTDP-glucose=>dTDP-4-oxo-6-deoxy-D-glucose+H2O, EC 4.2.1.46
   dTDP-glucose => dTDP-4-oxo-6-deoxy-D-glucose + H2O  (cytoplasmic)
   Genes: B9J09_RS01145

3. dTDP-4-oxo-6-deoxy-D-glucose=>dTDP-4-dehydro-beta-L-rhamnose, EC 5.1.3.13
   dTDP-4-oxo-6-deoxy-D-glucose => dTDP-4-dehydro-beta-L-rhamnose  (cytoplasmic)
   Genes: B9J09_RS01155

4. dTDP-4-dehydro-beta-L-rhamnose+NADPH+H+=>dTDP-L-rhamnose+NADP+, EC 1.1.1.133
   dTDP-4-dehydro-beta-L-rhamnose + NADPH + H+ => NADP+ + dTDP-L-rhamnose  (cytoplasmic)
   Genes: B9J09_RS01160

Genes: B9J09_RS01160, B9J09_RS01145, B9J09_RS01150, B9J09_RS01155

Subsystem: Polyketide sugar unit biosynthesis